Pathway: iron-sulfur cluster biosynthesis
Organism: Buchnera aphidicola subsp. Schizaphis graminum (strain Sg)

Class: Cofactor biosynthesis

Member: Cysteine desulfurase IscS, gene iscS (BUsg_577), UniProt O51886, EC 2.8.1.7
  (sulfur carrier)-H + L-cysteine = (sulfur carrier)-SH + L-alanine [RHEA:43892]
  Cofactors: pyridoxal 5'-phosphate
  Location: Cytoplasm
  Function: Master enzyme that delivers sulfur to a number of partners involved in Fe-S cluster assembly, tRNA modification or cofactor biosynthesis. Catalyzes the removal of elemental sulfur atoms from cysteine to produce alanine. Functions as a sulfur delivery protein for Fe-S cluster synthesis onto IscU, an Fe-S scaffold assembly protein, as well as other S acceptor proteins.
  Evidence for the pathway: by sequence model
